Kinetic measurements of one enzymatic reaction
Geobacillus kaustophilus: Acyltransferases (EC 2.3.1), GK0925 (Q5L1H0). Source: Evolution of enzymatic activities in the enolase superfamily: N-succinylamino acid racemase and a new pathway for the irreversible conversion of D- to L-amino acids (PMID 16584181).
  forward direction; recombinant; pH 7.9, 25 °C; kcat/Km(D-Leucine) 6400 ± 700 M^-1 s^-1, concentration(Succinyl-CoA) 0.005 M, Km(D-Leucine) 0.0005 ± 0.0002 M, kcat 3.2 ± 0.2 s^-1

Reaction: Succinyl-CoA + D-Leucine <-> Coenzyme A + N-Succinyl-D-leucine (SABIO-RK)
MetaNetX Reaction: MNXR133974